SoxZY-S-Thiocysteine (cpd28183) in ModelSEED biochemistry

MetaCyc SoxZY-S-Thiocysteine

Formed in:
- H2O + SoxZY-Thiocysteine-Sulfate <=> Sulfate + SoxZY-S-Thiocysteine (rxn22262)
Consumed in:
- 3 H2O + 6 Cytochromes-C-Oxidized + SoxZY-S-Thiocysteine <=> 6 Cytochromes-C-Reduced + SoxZY-Thiocysteine-Sulfate (rxn22264)
- SoxZY-S-Thiocysteine <=> SoxZY-Proteins (rxn22268)